Automatic matches of the figure's words to Homo sapiens gene names (unchecked): MAL, MYC, TIGAR, SLC38A5, SLC1A5, FASN, AKR1B10, MTOR

Caption: Signaling pathways regulating lipogenesis in cancer cells. This scheme represents the main regulation of lipogenesis in cancer cells. Lipid metabolizing enzymes are regulated by oncogenic signals. Growth factor-activated PI3K-AKT or hypoxia-induced HIF stimulates glucose transporters and hexokinases to promote glycolysis, providing more synthetic precursors for fatty acid synthesis. Akt also activates the lipogenic enzyme activity and expression through direct phosphorylation or SREBP-mediated transcription enhancement of lipogenic genes. The tumor suppressor, p53, plays a role in glucose uptake, pentose phosphate pathway and anaplerosis of citrate. As a transcription factor, p53 also enhances the expression of glucose transporters and Glutaminase 2. The inductive effect on TIGAR and the activity inhibition of G6PDH caused by catalytic effect of p53 constitute a complex regulation on pentose phosphate pathway imposed by p53. LKB1/AMPK pathway, the master regulator in cellular energetic metabolism, modulates ACC activity either by direct phosphorylation or through SREBP-1. Myc is involved in lipid metabolism and promotes citrate anaplerosis through increasing glutamine transporters and glutaminase 2 expression. The activity and expression of lipogenic enzyme, ACL, ACC and FASN, are regulated at multiple levels through mTOR, MAPK, USP2a, Sp1, etc. Glut: Glucose transporter; HK: Hexokinase; G-6-P: Glucose-6-phosphate; F-6-P: Fructose-6-phosphate; FBP: Fructose-1,6-bisphosphate; GFR: Growth factors receptor; PI3K: Phosphatidylinositol 3-kinase; MAPK: Mitogen activated protein kinase; SREBP-1: Sterol-regulatory element-binding protein-1; TIGAR: TP53-induced glycolysis and apoptosis regulator; OAA: Oxaloacetate; ACL: ATP citrate lyase; ACC: Acetyl-CoA carboxylase; FASN: Fatty acid synthase; FA: Fatty acids; G6PDH: Glucose-6-phosphate dehydrogenase; αKG: α-ketoglutarate; PFK: Phosphofructokinase; NADPH: Nicotinamide adenine dinucleotide phosphate; Mal: Malate; ME: Malic enzyme; Ac-CoA: Acetyl-CoA; mTOR: Mammalian target of rapamycin; USP2a: Ubiquitin-specific protease-2a; IDH3: Isocitrate dehydrogenase 3; R-5-P: Ribose-5-phosphate; HIF: Hypoxia-inducible factor; EMS: Extracellular microenvironmental stress.
Paper: Dysregulated lipid metabolism in cancer. Feng Zhang, et al. World J Biol Chem. 2012 Aug 26;3(8):167-174. PMC3430731, F1
Pathway figure: Signaling pathways regulating lipogenesis in cancer cells
